# YrdX3 regulon

Organism: Sphingomonas wittichii RW1
Source: RegPrecise 3
Regulator type: Transcription factor
Size: 2 genes in 2 operons
Method: comparative genomics reconstruction; positions are relative to the first gene's start codon

Regulated operons:
- COG5349. Site: TATGTATGGTT-(5)-AGCCATACAAA at -65 (score 7.8). Genes: COG5349 (Swit_2765): conserved hypothetical protein in cyt c oxidase gene clusters.
- yrdX3. Site: TTTGTATGGCT-(5)-AACCATACATA at -43 (score 7.8). Genes: yrdX3 (Swit_2764): Transcriptional regulator, GntR family domain / Aspartate aminotransferase (EC 2.6.1.1).

Regulator family: GntR/MocR
Regulator locus tag: Swit_2764
Regulog: YrdX3 - Sphingomonadales
